MNXR171944: reaction in the MetaNetX namespace

Reaction: (15Z)-tetracosenoate (MNXM1108399) + ethanolamine (MNXM218) = N-(15Z-tetracosenoyl)-ethanolamine (MNXM64466) + H2O (WATER)
Mass and charge balanced.
Compounds:
- (15Z)-tetracosenoate (MNXM1108399; chebi:32392), C24H45O2, charge -1, SMILES CCCCCCCC/C=C\CCCCCCCCCCCCCC(=O)[O-]
- ethanolamine (MNXM218; chebi:57603), C2H8NO, charge 1, SMILES [NH3+]CCO
- N-(15Z-tetracosenoyl)-ethanolamine (MNXM64466; chebi:146187), C26H51NO2, charge 0, SMILES CCCCCCCC/C=C\CCCCCCCCCCCCCC(=O)NCCO
- H2O (WATER; mnx:WATER), H2O, charge 0, SMILES [H]O[H]

The same reaction in each source database:
- Rhea 63144: N-(15Z-tetracosenoyl)-ethanolamine + H2O = (15Z)-tetracosenoate + ethanolamine
